OptFlux repository model iCyj826: Nicotinate and nicotinamide metabolism
Organism: an organism that the file does not name
13 reactions and 15 genes.
The model file names no subsystems; reactions are grouped by the subsystem or pathway that their identifiers have in BiGG, VMH, KEGG or MetaCyc, so a group may be only a fragment of its pathway.

- NAD + ATP => H+ + ADP + NADP in the cytosol. ATP:NAD+ 2'-phosphotransferase (EC 2.7.1.23), encoded by (Cyan7822_1432) or (Cyan7822_3357).
- H+ + ATP + Nicotinamide ribonucleotide <=> NAD + PPi in the cytosol. ATP:nicotinamide-nucleotide adenylyltransferase (EC 2.7.7.1), encoded by Cyan7822_1736.
- L-Aspartate + O2 => H2O2 + H+ + Iminoaspartate in the cytosol. L-aspartate oxidase (EC 1.4.3.16), encoded by Cyan7822_4403.
- Glycerone-phosphate + Iminoaspartate => 2 H2O + H+ + Phosphate + Quinolinate in the cytosol. quinolinate synthase (EC 2.5.1.72), encoded by Cyan7822_1398.
- 2 H+ + PRPP + Quinolinate => CO2 + PPi + Nicotinate ribonucleotide in the cytosol. Nicotinate-nucleotide:pyrophosphate phosphoribosyltransferase (EC 2.4.2.19), encoded by Cyan7822_4212.
- PPi + Nicotinate ribonucleotide <=> H+ + PRPP + Niacin in the cytosol. Nicotinate D-ribonucleotide:pyrophosphate phosphoribosyltransferase (EC 2.4.2.11), encoded by Cyan7822_1737.
- H2O + ATP + PRPP + Niacin => ADP + PPi + Phosphate + Nicotinate ribonucleotide in the cytosol. nicotinic acid mononucleotide pyrophosphorylase (EC 2.4.2.11), encoded by Cyan7822_1737.
- H+ + ATP + Nicotinate ribonucleotide <=> PPi + Deamido-NAD in the cytosol. ATP:nicotinamide-nucleotide adenylyltransferase (EC 2.7.7.18), encoded by Cyan7822_1736.
- H2O + ATP + L-Glutamine + Deamido-NAD => L-Glutamate + NAD + H+ + PPi + AMP in the cytosol. Deamido-NAD+:L-glutamine amido-ligase (AMP-forming) (EC 6.3.5.1), encoded by Cyan7822_1734.
- NH3 + ATP + Deamido-NAD => NAD + H+ + PPi + AMP in the cytosol. Deamino-NAD+:ammonia ligase (AMP-forming) (EC 6.3.1.5), encoded by Cyan7822_1734.
- H2O + Nicotinamide ribonucleotide <=> H+ + Phosphate + N-Ribosylnicotinamide in the cytosol. Nicotinamide ribonucleotide phosphohydrolase (EC 3.1.3.5), encoded by (Cyan7822_2183 or Cyan7822_2288) and (Cyan7822_3744).
- NAD + NADPH => NADH + NADP in the cytosol. NADPH:NAD+ oxidoreductase (B-specific) (EC 1.6.1.1, 1.6.1.2, 1.6.1.3), encoded by Cyan7822_2061 and Cyan7822_2063.
- H2O + Nicotinamide => NH3 + Niacin in the cytosol. Nicotinamide amidohydrolase (EC 3.5.1.19), encoded by Cyan7822_2345 or Cyan7822_4670.